TRAIL in the Treatment of Cancer: From Soluble Cytokine to Nanosystems
TRAIL in the Treatment of Cancer: From Soluble Cytokine to Nanosystems. Hojjat Alizadeh Zeinabad, et al. Cancers (Basel). 2022 Oct;14(20):5125. PMC9600485, F1

The TRAIL-induced cell death pathway and its regulation. Interaction of TRAIL with DR4 and DR5 leads to the recruitment of the adaptor protein, FADD, which then binds pro-caspase-8 and/or -10 leading to their activation. Activated caspase-8/-10 are released from the DISC into the cytoplasm, where they activate the downstream, effector caspases, which by cleaving vital proteins commit the cell to die. Caspase-8 can also cleave the BH3-only protein, Bid thus activating it. Truncated Bid (tBid) then binds and activates Bax and Bak, leading to mitochondrial membrane permeabilization and release of apoptotic factors such as Cyt c and Smac into the cytosol. Cyt c binds to APAF-1 thus initiating its oligomerization and recruitment of pro-caspase-9. The formed protein complex is called the apoptosome, serving as an activation platform for pro-caspase-9. Activated caspase-9 cleaves and activates the effector caspases, caspase-3/-6/-7, thus amplifying the DR-initiated apoptotic signal. Apoptosis signaling is kept under control at all stages of the process. First, decoy receptors (DcR1, DcR2) and osteoprotegerin (OPG) can sequester TRAIL thus preventing DR4/5 activation. cFLIP can interact and inhibit pro-caspase-8 in the DISC. At the mitochondrion, antiapoptotic Bcl-2 proteins, e.g., Bcl-2 itself and Bcl-xL inhibit Smac and Cyt c release. XIAP can inhibit caspase-3/-7/-9 activation; while Smac can block XIAP, thus allowing the apoptotic program to progress. TRAIL, tumor necrosis factor (TNF)-related apoptosis-inducing ligand; DR, death receptor; OPG, osteoprotegerin; DcR, decoy receptor; DD, death domain, FADD, Fas-associated death domain; Active/Pro-C, pro-caspase; DISC, death-inducing signaling complex; cFLIP, Cellular FLICE inhibitory protein; Cyt c, cytochrome c; APAF-1, apoptotic protease-activating factor-1; Smac, XIAP, X-linked inhibitor of apoptosis protein; Bak, BCL-2 antagonist/killer; Bax, Bcl-2 associated X protein. Figure was generated with BioRender.

Text mining of the figure suggests these Homo sapiens genes: FADD, BID, BAX, APAF1
